L-valine biosynthesis in Cupriavidus pinatubonensis (strain JMP 134 / LMG 1197) (Cupriavidus necator (strain JMP 134))

Class: Amino-acid biosynthesis

Sub-pathway: L-valine from pyruvate
Step 2 of 4: Ketol-acid reductoisomerase (NADP(+)), gene ilvC (Reut_A0949), UniProt Q473V5, EC 1.1.1.86
  (2R)-2,3-dihydroxy-3-methylbutanoate + NADP(+) = (2S)-2-acetolactate + NADPH + H(+) [RHEA:22068]
  (2R,3R)-2,3-dihydroxy-3-methylpentanoate + NADP(+) = (S)-2-ethyl-2-hydroxy-3-oxobutanoate + NADPH + H(+) [RHEA:13493]
  Cofactors: Mg(2+)
  Evidence for the pathway: by sequence model
Step 3 of 4: Dihydroxy-acid dehydratase 1, gene ilvD1 (Reut_A0639), UniProt Q475B2, EC 4.2.1.9
  (2R)-2,3-dihydroxy-3-methylbutanoate => 3-methyl-2-oxobutanoate + H2O [RHEA:24809]
  (2R,3R)-2,3-dihydroxy-3-methylpentanoate => (S)-3-methyl-2-oxopentanoate + H2O [RHEA:27694]
  Cofactors: [2Fe-2S] cluster, Mg(2+)
  Function: Functions in the biosynthesis of branched-chain amino acids. Catalyzes the dehydration of (2R,3R)-2,3-dihydroxy-3-methylpentanoate (2,3-dihydroxy-3-methylvalerate) into 2-oxo-3-methylpentanoate (2-oxo-3-methylvalerate) and of (2R)-2,3-dihydroxy-3-methylbutanoate (2,3-dihydroxyisovalerate) into 2-oxo-3-methylbutanoate (2-oxoisovalerate), the penultimate precursor to L-isoleucine and L-valine, respectively.
  Evidence for the pathway: by sequence model
Step 3 of 4: Dihydroxy-acid dehydratase 2, gene ilvD2 (Reut_A2432), UniProt Q46YI9, EC 4.2.1.9
  (2R)-2,3-dihydroxy-3-methylbutanoate => 3-methyl-2-oxobutanoate + H2O [RHEA:24809]
  (2R,3R)-2,3-dihydroxy-3-methylpentanoate => (S)-3-methyl-2-oxopentanoate + H2O [RHEA:27694]
  Cofactors: [2Fe-2S] cluster, Mg(2+)
  Function: Functions in the biosynthesis of branched-chain amino acids. Catalyzes the dehydration of (2R,3R)-2,3-dihydroxy-3-methylpentanoate (2,3-dihydroxy-3-methylvalerate) into 2-oxo-3-methylpentanoate (2-oxo-3-methylvalerate) and of (2R)-2,3-dihydroxy-3-methylbutanoate (2,3-dihydroxyisovalerate) into 2-oxo-3-methylbutanoate (2-oxoisovalerate), the penultimate precursor to L-isoleucine and L-valine, respectively.
  Evidence for the pathway: by sequence model
